Psmb6 (MGI:MGI:104880)
Organism: Mus musculus
Type: Gene Ontology causal activity model

Other statements:
- Psmb6 (part of proteasome core complex) [direct assay: PMID 20498273]